Compound: Bispyribac-sodium
KEGG compound C18453

Properties
- Formula: C19H18N4O8. Na
- Exact mass: 453.1022
- Mol weight: 453.358

Classification
- Pesticides > Pesticides > Herbicides > Benzoic acid herbicides

Cross-references
- CAS: 125401-92-5
- PubChem: 124489127
- ChEBI: 81757
